Activated NTRK2 signals through PI3K

Organism: Homo sapiens
Source: Reactome R-HSA-9028335; GO: positive regulation of phosphatidylinositol 3-kinase/protein kinase B signal transduction (GO:0051897)

Part of: Signaling by NTRK2 (TRKB)

Neurotrophin receptor NTRK2 (TRKB), activated by BDNF or NTF4, activates PI3K, resulting in formation of the PIP3 secondary messenger. PIP3 activates AKT signaling, and AKT signaling activates mTOR signaling (Yuen and Mobley 1999, Cao et al. 2013).
References, PMID: 23424281, 10486198

Steps in order:

Reaction 1: Activated NTRK2 recruits PI3K
Activated NTRK2 (TRKB) receptor co-immunoprecipitates with the PI3K complex (Yuen and Mobley 1999), as well as the adapter protein GAB1 which, in complex with GRB2, is involved in recruitment of the PI3K complex to some receptor tyrosine kinases (Cao et al. 2013). None of the five autophosphorylated tyrosine residues in the C-terminal tail of NTRK2 conform to the GRB2 or PIK3R1 consensus binding site. It is possible that other phosphorylated tyrosine residues of NTRK2 or additional adapter proteins are involved in PI3K recruitment.
Reaction: GRB2:GAB1 [cytosol] + BDNF,NTF4:p-5Y-NTRK2 [plasma membrane] + PIK3CA:PIK3R1 [cytosol] → BDNF,NTF4:p-5Y-NTRK2:GRB2:GAB1:PIK3CA:PIK3R1 [plasma membrane]
Where:
  GRB2:GAB1 = complex of GAB1, GRB2-1
  BDNF,NTF4:p-5Y-NTRK2 = any of BDNF:p-5Y-NTRK2 homodimer, NT-4:p-5Y-TRKB homodimer
  BDNF:p-5Y-NTRK2 homodimer = complex of p-5Y-NTRK2, BDNF:p-5Y-TRKB
  p-5Y-NTRK2: with O4'-phospho-L-tyrosine at 516, O4'-phospho-L-tyrosine at 702, O4'-phospho-L-tyrosine at 706, O4'-phospho-L-tyrosine at 707, O4'-phospho-L-tyrosine at 817
  BDNF:p-5Y-TRKB = complex of p-5Y-NTRK2, BDNF homodimer
  BDNF homodimer = complex of 2 BDNF
  NT-4:p-5Y-TRKB homodimer = complex of NT-4:p-5Y-TRKB, p-5Y-NTRK2
  NT-4:p-5Y-TRKB = complex of NTF4 homodimer, p-5Y-NTRK2
  NTF4 homodimer = complex of 2 NTF4
  PIK3CA:PIK3R1 = complex of PIK3CA, PIK3R1
  BDNF,NTF4:p-5Y-NTRK2:GRB2:GAB1:PIK3CA:PIK3R1 = complex of GRB2:GAB1, BDNF,NTF4:p-5Y-NTRK2, PIK3CA:PIK3R1
References, PMID: 23424281, 10486198
Follows, from another pathway: BDNF-bound NTRK2 dimers trans-autophosphorylate (in BDNF activates NTRK2 (TRKB) signaling); NTF4-bound NTRK2 dimers trans-autophosphorylate (in NTF4 activates NTRK2 (TRKB) signaling)
Followed by: step 2
Leads on, in another pathway, to: PI3K phosphorylates PIP2 to PIP3 (in PI3K/AKT Signaling)

Reaction 2: NTRK2-activated PI3K generates PIP3
Based on studies in mice, activated NTRK2 induces activation of PI3K/AKT signaling (Cao et al. 2013).
Reaction: PIP2 [plasma membrane] + ATP [cytosol] → PIP3 [plasma membrane] + ADP [cytosol]
Enzyme or catalyst: BDNF,NTF4:p-5Y-NTRK2:GRB2:GAB1:PIK3CA:PIK3R1 [plasma membrane], 1-phosphatidylinositol-4,5-bisphosphate 3-kinase activity (active unit: PIK3CA:PIK3R1) (EC 2.7.1.153)
Where:
  PIP2 = 1-phosphatidyl-1D-myo-inositol 4,5-bisphosphate(5-)
  PIP3 = 1-phosphatidyl-1D-myo-inositol 3,4,5-trisphosphate(7-)
References, PMID: 23424281

Members (7): BDNF, GAB1, GRB2, NTF4, NTRK2, PIK3CA, PIK3R1